RHEA:36795: apyrase

Enzyme classification: EC 3.6.1.5, apyrase
Equation: a ribonucleoside 5'-triphosphate + 2 H2O = a ribonucleoside 5'-phosphate + 2 phosphate + 2 H(+)
Left side:
- a ribonucleoside 5'-triphosphate [nucleoside 5'-triphoshate(4−)]: CHEBI:61557; formula C5H8O13P3R, charge -4; SMILES *[C@@H]1O[C@H](COP(=O)([O-])OP(=O)([O-])OP(=O)([O-])[O-])[C@@H](O)[C@H]1O
- 2 x H2O [water]: CHEBI:15377; formula H2O, charge 0; SMILES O
Right side:
- a ribonucleoside 5'-phosphate [nucleoside 5'-monophosphate(2−)]: CHEBI:58043; formula C5H8O7PR, charge -2; SMILES [1*][C@@H]1O[C@H](COP(=O)([O-])[O-])[C@@H](O)[C@H]1O
- 2 x phosphate [hydrogenphosphate]: CHEBI:43474; formula HO4P, charge -2; SMILES O=P([O-])([O-])O
- 2 x H(+) [hydron]: CHEBI:15378; formula H, charge 1; SMILES [H+]
Reaction SMILES (left to right): *[C@@H]1O[C@H](COP(=O)([O-])OP(=O)([O-])OP(=O)([O-])[O-])[C@@H](O)[C@H]1O.[H]O[H].[H]O[H]>>[1*][C@@H]1O[C@H](COP(=O)([O-])[O-])[C@@H](O)[C@H]1O.O=P([O-])([O-])O.O=P([O-])([O-])O.[H+].[H+]
Status: approved, chemically balanced.
Gene Ontology function: GO:0004050 apyrase activity
Cross-references: MetaCyc RXN-14024; KEGG R10443
Comment: Multi-step reaction: RHEA:23680 and RHEA:36799.
General form of 5 reaction(s):
- ATP + 2 H2O = AMP + 2 phosphate + 2 H(+) (RHEA:20988)
- UTP + 2 H2O = UMP + 2 phosphate + 2 H(+) (RHEA:64896)
- GTP + 2 H2O = GMP + 2 phosphate + 2 H(+) (RHEA:64904)
- CTP + 2 H2O = CMP + 2 phosphate + 2 H(+) (RHEA:64908)
- ITP + 2 H2O = IMP + 2 phosphate + 2 H(+) (RHEA:77735)

Enzymes curated in Swiss-Prot (37 proteins, 19 organisms):
- Aedes aegypti (Yellowfever mosquito) (Culex aegypti): APY, Apyrase (P50635; physiological direction left-to-right; experimental; PMID:16702045, PMID:6094095, PMID:7846038)
- Aedes albopictus (Asian tiger mosquito) (Stegomyia albopicta): APY, Apyrase (E0D877; physiological direction left-to-right; experimental; PMID:21842387)
- Anopheles gambiae (African malaria mosquito): AgaP_AGAP011026, Apyrase (Q5TVM9; experimental; PMID:39294191)
- Cimex lectularius (Bed bug) (Acanthia lectularia): APY, Apyrase (O96559; physiological direction left-to-right; experimental; PMID:9804829)
- Gallus gallus (Chicken): ENTPD8, Ectonucleoside triphosphate diphosphohydrolase 8 (O93295; physiological direction left-to-right; experimental; PMID:11985621, PMID:16101300); ENTPD2, Ectonucleoside triphosphate diphosphohydrolase 2 (P79784; physiological direction left-to-right; by similarity)
- Glossina morsitans morsitans (Savannah tsetse fly): 5'-nucleotidase-related protein (Q95P65; experimental; PMID:20351782)
- Homo sapiens (Human): ENTPD3, Ectonucleoside triphosphate diphosphohydrolase 3 (O75355; physiological direction left-to-right; experimental; PMID:10231536, PMID:11300774, PMID:15966724, PMID:9675246); ENTPD1, Ectonucleoside triphosphate diphosphohydrolase 1 (P49961; physiological direction left-to-right; experimental; PMID:8529670, PMID:8626624, PMID:8955160, PMID:8996251, PMID:10636909); ENTPD8, Ectonucleoside triphosphate diphosphohydrolase 8 (Q5MY95; physiological direction left-to-right; experimental; PMID:16752921, PMID:17095758, PMID:17603550); ENTPD2, Ectonucleoside triphosphate diphosphohydrolase 2 (Q9Y5L3; physiological direction left-to-right; experimental; PMID:10510450, PMID:12888562, PMID:16101300, PMID:18404504)
- Mus musculus (Mouse): Entpd2, Ectonucleoside triphosphate diphosphohydrolase 2 (O55026; physiological direction left-to-right; experimental; PMID:18404504, PMID:9624117); Entpd1, Ectonucleoside triphosphate diphosphohydrolase 1 (P55772; physiological direction left-to-right; by similarity); Entpd3, Ectonucleoside triphosphate diphosphohydrolase 3 (Q8BFW6; physiological direction left-to-right; experimental; PMID:15130768); Entpd8, Ectonucleoside triphosphate diphosphohydrolase 8 (Q8K0L2; physiological direction left-to-right; experimental; PMID:15122917)
- Phlebotomus duboscqi (Sandfly): APY, Apyrase (Q06K77; physiological direction left-to-right; experimental; PMID:19651132)
- Phlebotomus papatasi (Sandfly): APY, Apyrase (Q9GTP7; physiological direction left-to-right; experimental; PMID:11136609)
- Rattus norvegicus (Rat): Entpd2, Ectonucleoside triphosphate diphosphohydrolase 2 (O35795; physiological direction left-to-right; experimental; PMID:10231370, PMID:11229804, PMID:15362980, PMID:23830739, PMID:9364474); Entpd1, Ectonucleoside triphosphate diphosphohydrolase 1 (P97687; physiological direction left-to-right; experimental; PMID:22100451, PMID:9221928, PMID:9364474); Entpd8, Ectonucleoside triphosphate diphosphohydrolase 8 (Q5DRK1; physiological direction left-to-right; experimental; PMID:17095758)
- Saccharomyces cerevisiae (strain ATCC 204508 / S288c) (Baker's yeast): YND1, Golgi apyrase (P40009; experimental; PMID:10954728, PMID:16227198)
- Schizosaccharomyces pombe (strain 972 / ATCC 24843) (Fission yeast): ynd1, Golgi apyrase (Q9USP2; experimental; PMID:12686557)
- Sus scrofa (Pig): ENTPD1, Ectonucleoside triphosphate diphosphohydrolase 1 (Q9MYU4; physiological direction left-to-right; experimental; PMID:10866813)
- Arabidopsis thaliana (Mouse-ear cress): APY7, Probable apyrase 7 (F4JSH1); APY6, Probable apyrase 6 (O80612); APY5, Probable apyrase 5 (Q6NQA8); APY4, Probable apyrase 4 (Q8H1D8); APY2, Apyrase 2 (Q9SPM5); APY1, Apyrase 1 (Q9SQG2); APY3, Probable apyrase 3 (Q9XI62)
- Bos taurus (Bovine): ENTPD8, Ectonucleoside triphosphate diphosphohydrolase 8 (A0JND9; physiological direction left-to-right; by similarity); ENTPD1, Ectonucleoside triphosphate diphosphohydrolase 1 (O18956; physiological direction left-to-right; by similarity)
- Oryza sativa subsp. japonica (Rice): APY3, Probable apyrase 3 (Q2QYE1); APY2, Probable apyrase 2 (Q6Z4P2); APY1, Probable apyrase 1 (Q8H7L6)
- Solanum tuberosum (Potato): RROP1, Apyrase (P80595)
- Tabanus yao (Horsefly): APY, Apyrase (B3A0N5; physiological direction left-to-right; by similarity)

Literature: PMID:15576788, PMID:8529670, PMID:10409709
